Relations of Saccharomyces cerevisiae cytochrome c in KEGG, through Pathway Commons
Pathway Commons derived these pairs by rule from the database's reactions. Any PMIDs belong to those reactions, and may not test the pair.

cytochrome c is produced from Heme; apocytochrome c.